Organism: Escherichia coli K-12 MG1655
Source: RegulonDB 14.5
Location: 1758874-1764386, reverse strand
Promoter sequences: the transcription start is the capital letter

Genes in order:
1. sufA (b1684): iron-sulfur cluster insertion protein SufA
2. sufB (b1683): Fe-S cluster scaffold complex subunit SufB
3. sufC (b1682): Fe-S cluster scaffold complex subunit SufC
4. sufD (b1681): Fe-S cluster scaffold complex subunit SufD
5. sufS (b1680): L-cysteine desulfurase
6. sufE (b1679): sulfur carrier protein SufE

Transcription units:
- sufA, sufB, sufC, sufD, sufS, sufE, from promoter sufAp (sigma70), start -32 from sufA, sequence acggtaaagcccctgcgtttgctgggttgaactgataatcattatcactaacatgctgttAtacgctgaaagcgatgaagt; activated by OxyR, IscR, IHF, ppGpp; repressed by NsrR, [2Fe-2S] cluster. Weak evidence, PMID 10322040, 11443091, 12089140, 32415118, 31235512, 34903045, 25266384, 15009899.

Operon: sufABCDSE
